Proposed EPS biosynthesis and transport pathway in R
Acidification by nitrogen metabolism triggers extracellular biopolymer production in an oleaginous yeast. Henrique Sepúlveda Del Rio Hamacek, et al. Appl Environ Microbiol. 2025 Nov;91(11). PMC12628781, F6

Proposed EPS biosynthesis and transport pathway in R. toruloides CCT0783, based on its genome annotation and representative gene expression data from previous omics studies. Names of genes, including reference studies, are listed in Tables S4 to S7. The mapped genes’ encoded proteins are visualized based on previous proteomics studies, highlighting differences in relative protein detection under EPS-inducing conditions: higher detection (red), lower detection (blue), and undetected proteins (gray). Proteins detected under control conditions are represented with a gray background. Abbreviations: (i) glucose-6-phosphate isomerase; (ii) phosphoglucomutase; (iii) mannose-6-phosphate isomerase; (iv) UTP-glucose-1-phosphate uridylyltransferase; (v) UDP-glucose-4-epimerase; (vi) UDP-glucose-6-dehydrogenase; (vii) phosphomannomutase; (viii) mannose-1-phosphate guanylyltransferase
